scgn (ZFIN:ZDB-GENE-041010-82)
GO-CAM causal activity model. Organism: Danio rerio.

Annotated activities:
- scgn acts causally upstream of or within brain development [mutant phenotype: PMID 25533962]